Candidate Homo sapiens genes, from OCR of the figure and alias matching: IRS2, AKT2, SLC2A4

Caption: Schematic diagram of the mechanism of insulin resistance. In unstressed cells, insulin triggers the activation of PI3-kinase, which in turn activates Akt2 and mediates GLUT4 translocation to the PM. In cells that are made resistant with chronic exposure to insulin or dexamethasone, the readdition of acute insulin induces PI3-kinase activation. We propose that PI3-kinase activates an inhibitory pathway that is normally silenced in unstressed conditions to inhibit signaling downstream of Akt and GLUT4 translocation to the PM.
Paper: Dissecting the Mechanism of Insulin Resistance Using a Novel Heterodimerization Strategy to Activate Akt. Yvonne Ng, et al. J Biol Chem. 2010 Feb 19;285(8):5232-5239. PMC2820751, F6
Pathway figure: Schematic diagram of the mechanism of insulin resistance
